MNXR193987: reaction in the MetaNetX namespace

Reaction: N-(11,12-epoxy-5Z,8Z,14Z-eicosatrienoyl)-ethanolamine (MNXM31957) + an oxidized flavin (MNXM729100) + H2O (WATER) = a reduced flavin (MNXM728238) + O2 (MNXM735438) + N-(5Z,8Z,11Z,14Z-eicosatetraenoyl)-ethanolamine (MNXM737355)
Not balanced or not checked.
Compounds:
- N-(11,12-epoxy-5Z,8Z,14Z-eicosatrienoyl)-ethanolamine (MNXM31957; chebi:136990), C22H37NO3, charge 0, SMILES CCCCC/C=C\CC1OC1C/C=C\C/C=C\CCCC(=O)NCCO
- an oxidized flavin (MNXM729100; chebi:60531), C12H8N4O2*, charge -1, SMILES [*]N1C2=CC(C)=C(C)C=C2N=C2C(=O)[N-]C(=O)N=C21
- H2O (WATER; mnx:WATER), H2O, charge 0, SMILES [H]O[H]
- a reduced flavin (MNXM728238; chebi:62787), C12H11N4O2*, charge 0, SMILES [*]N1C2=CC(C)=C(C)C=C2NC2=C1NC(=O)NC2=O
- O2 (MNXM735438; chebi:15379), O2, charge 0, SMILES O=O
- N-(5Z,8Z,11Z,14Z-eicosatetraenoyl)-ethanolamine (MNXM737355; chebi:2700), C22H37NO2, charge 0, SMILES CCCCC/C=C\C/C=C\C/C=C\C/C=C\CCCC(=O)NCCO
EC numbers: 1.14.14

The same reaction in each source database:
- MetaCyc RXN66-663: anandamide + dioxygen + a reduced [NADPH-hemoprotein reductase] => N-[(5Z,8Z,14Z)-11,12-epoxyicosatrienoyl]ethanolamine + H2O + an oxidized [NADPH-hemoprotein reductase]
